Text mining of the figure suggests these Homo sapiens genes: GSDMD, NLRP3, NLRP4

Caption: Pyroptosis pathways. (A) In the non-canonical inflammasome pathway, bacterial lipopolysaccharide (LPS) recognizes and activates caspase-4/5/11 to cleave gasdermin D (GSDMD) and induce pyroptosis. (B) In the canonical inflammasome pathway, the inflammasomes recruit and bind to ASC (apoptosis-associated speck-like protein containing a CARD), leading to ASC focus, which in turn recruits procaspase-1 and activates caspase-1. Caspase-1 is involved in the cleavage and maturation of proIL-18/1β and cleavage of GSDMD. The released N-terminal fragment of GSDMD (GSDMD-NT) creates pores in the plasma membrane, resulting in the secretion of IL-18/1β and causing water influx, and consequently cell swelling and osmotic lysis. The C-terminal fragment of GSDMD (GSDMD-CT) stays within the cytoplasm. (C) A new pyroptosis pathway revealed that certain stimulations activate caspase-3, a molecular considered as a substrate of apoptosis. Mature caspase-3 induces the cleavage of gasdermin E (GSDME), including its C-terminal and N-terminal fragments (GSDME-CT and GSDME-NT, respectively). Furthermore, GSDME-NT participants in the pore formation, resulting in pyroptosis.
Paper: Comprehensive Analysis of Pyroptosis-Related Genes and Tumor Microenvironment Infiltration Characterization in Breast Cancer. JianBin Wu, et al. Front Immunol. 2021;12:748221. PMC8515898, F1
Pathway figure: Comprehensive Analysis of Pyroptosis-Related Genes and Tumor Microenvironment Infiltration Characterization in Breast Cancer
